Target: Plasmodium falciparum subtilisin-like protease 1
Class: protein
Family: Peptidases and proteinases (Plasmodium spp.)

Ligands:
1. compound 3j [PMID: 33975947] (pEC50 6.6; plasmodium falciparum 3d7; SYBR Green I assay; PMID 33975947)
2. compound 3j [PMID: 33975947] (pIC50 8.2; plasmodium falciparum 3d7; PMID 33975947)